Organism: Salmonella typhimurium LT2
Source: RegPrecise 3
Regulator type: Transcription factor
Regulation mode: repressor
Size: 6 genes in 2 operons
Method: comparative genomics reconstruction; positions are relative to the first gene's start codon

Regulated operons:
Operon yntA-yntB-yntC-yntD-yntE
  Site: GTATGATGTTTTTAAAAGATCGTCATAC at -101 (score 6.5)
  yntA (STM1255): predicted nickel ABC transporter, substrate-binding protein
  yntB (STM1256): predicted nickel ABC transporter, permease protein
  yntC (STM1257): predicted nickel ABC transporter, permease protein
  yntD (STM1258): predicted nickel ABC transporter, ATP-binding protein
  yntE (STM1259): predicted nickel ABC transporter, ATPase component
Operon nxiA
  Site: GTGTGACGTTTTAATCAAATGATCATAC at -79 (score 6.2)
  nxiA (STM2783): high-affinity nickel-transporter

Regulon: NikR regulon
Biological process: Nickel homeostasis
Effector: Nickel ion, (Ni2+)
Regulator family: NikR
Regulator locus tag: STM3584
Regulog: NikR - Enterobacteriales
